A KEGG ortholog group

Functional classification
- KEGG Orthology (KO) > Brite Hierarchies > Protein families: metabolism > Peptidases and inhibitors
- Enzymes > 3. Hydrolases > 3.4  Acting on peptide bonds (peptidases) > 3.4.24  Metalloendopeptidases > 3.4.24.73  this ortholog
- Peptidases and inhibitors > Metallo peptidases > Family M12: astacin/adamalysin family

This ortholog is jararhagin.
KEGG ortholog K20139
Symbol: JG
EC: 3.4.24.73

References
- Paine MJ et al. Purification, cloning, and molecular characterization of a high molecular weight hemorrhagic metalloprotease, jararhagin, from Bothrops jararaca venom. Insights into the disintegrin gene family. J Biol Chem 267:22869-76 (1992) PMID:1385408
